3-(cyclohexa-1,3-dien-1-yl)-2-oxopropanoate (cpd23531) in ModelSEED biochemistry

formula C9H9O3, charge -1, mass 166.0; SMILES O=C([O-])C(O)Cc1ccccc1; InChIKey VOXXWSYKYCBWHO-UHFFFAOYSA-M

MetaCyc CPD-12682

Formed in:
- H+ + Prephenic acid => H2O + CO2 + 3-(cyclohexa-1,3-dien-1-yl)-2-oxopropanoate (rxn22079)
Consumed in:
- 3-(cyclohexa-1,3-dien-1-yl)-2-oxopropanoate + Donor-H2 <=> Acceptor + 3-[(1S)-cyclohex-3-en-1-yl)]-2-oxopropanoate (rxn22080)